Decreased, blood plasma volume
Key event 2261, AOP-Wiki

Level of organisation: Tissue
Component: process blood circulation (GO:0008015), object blood plasma (UBERON:0001969), action decreased
Upstream events: Decreased, Plasma sodium concentrations
Downstream events: Increased, Blood viscosity
Taxa (evidence): Animals (high)
Life stages: All life stages (high)
Sex: Unspecific (high)

Part of:
- Decreased Sodium/Potassium ATPase activity leads to Heart failure (AOP 539, as key event)

How it works:
Decreased blood plasma volume can be due to a variety of factors (Sawka et al. 2002) including:
- Dehydration/excessive sweating
- Hemorrhage or other fluid loss due to trauma
- Hypertension
- Increased ion concentration/osmoregulation
Osmoregulation refers to the active regulation of fluid volume and concentration of ions, because without regulation water molecules move from high water concentration (low ion concentration) to low water concentration (high ion concentration). Abnormal osmoregulation represents a loss of normal homeostatic conditions of ion concentrations and fluid volume, often due to a stressor. Organisms use active transport and diffusion to regulate ion concentrations through intake rates, and the ion concentration/fluid balance based on frequency and ion concentrations in excretion (ex. urine). As ion concentration increases, plasma volume decreases because of the osmotic gradient created, resulting in water moving from blood vessels to surrounding tissues.

How it is measured or detected:
Blood plasma volume can be measured directly by Evans blue dye or radio isotopes (Milligan and Wood 1982; Sawka et al. 2002) and is often reported in mL/Kg. Hematocrit values are often used as an indirect measure of blood plasma volume (Gordon et al. 2003) via automated cell counters and subsequent calculation. Specific ion concentrations can be measured via ion chromatography, spectrophotometry, or enzyme assays (Buzanovskii 2016).

Taxonomic applicability:
Life Stage: Applies to all life stages.
Sex: Applies to both males and females.
Taxonomic: Present broadly in animals with plasma.

References:
Buzanovskii, V.A. 2016. Ion chromatography, spectrophotometry, titrimetry, and gravimetry measurements of sodium concentration in the blood. Measurement Techniques 59(6): 678-683.
Gordon, C.J., Fogarty, A.L., Greenleaf, J.E., Taylor, N.A.S., and Stocks, J.M. 2003. Direct and indirect methods for determining plasma volume during thermoneutral and cold-water immersion. European Journal of Applied Physiology 89: 471–474.
Milligan, C.L. and Wood, C.M. 1982. Disturbances in haematology, fluid volume distribution and circulatory function associated with low environmental pH in the rainbow trout, Salmo gairdneri. Journal of Experimental Biology 99: 397-415.
Sawka, M.N., Convertino, V.A., Eichner, E.R., Schnieder, S.M., and Young, A.J. 2000. Blood volume: importance and adaptations to exercise training, environmental stresses, and trauma/sickness. Medicine and Science in Sports and Exercise 32(2): 332-348.
NOTE: Italics indicate edits from John Frisch September 2024.